Complex: Xin-Cdh2-Ctnnb1-Ctnnd1 complex
Organism: Mus musculus
Source: CORUM 5.0

Subunits:
Cdh2
Ctnnb1
Ctnnd1
Xirp1